Possible Homo sapiens genes, matched automatically to the figure's text: IFNAR1, IFNAR2, JAK1, TYK2, IRS1, IRS2, VAV1, RAC1, IRF9, CRKL, MTOR

Caption: Type I IFN Signaling. Type-I IFNs bind to a heterodimer composed of the transmembrane receptor subunits IFNAR1 and IFNAR2, which results in activation of the receptor-associated kinases Jak1 and Tyk2. In the canonical signaling pathway, the cytoplasmic signal transducers and activator of transcription (Stat) proteins are recruited to the receptor docking sites, phosphorylated, and dimerize to form the active transcription factors ISGF3 (Interferon stimulated gene factor 3), composed of phosphorylated Stat 1 and Stat2, and IRF9 (p48/ISGF3γ), and AAF/GAF (alpha activation factor/gamma activation factor), which is composed of two phosphorylated subunits of Stat1. These induce transcription of hundreds of interferon-stimulated genes (ISGs). IFN treatment also leads to induction of other non-canonical signaling pathways, including those involving p38 MAPK, Akt, and Crk. Upstream signaling from the IFNR complex leads to p38 phosphorylation, which modulates IFN activity and leads to growth inhibition of cells. CrkL and CrkII are tyrosine phosphorylated by Tyk2 after IFN treatment, and CrkL can also form transcription factor complexes with phosphorylated Stat5. Signaling pathways downstream of PI3K, involving Akt and mTOR, or PKCδ, are also important in mediating the biological activities of IFN.
Paper: Antiproliferative Properties of Type I and Type II Interferon. Joseph Bekisz, et al. Pharmaceuticals (Basel). 2010 Apr;3(4):994-1015. PMC2907165, Figure 1
Pathway figure: Type I IFN Signaling
